Organism: Thermus thermophilus (strain ATCC 27634 / DSM 579 / HB8)

Member: Elongation factor P, gene efp (TTHA1125), UniProt Q76G20
  Location: Cytoplasm
  Function: Involved in peptide bond synthesis. Stimulates efficient translation and peptide-bond synthesis on native or reconstituted 70S ribosomes in vitro. Stabilizes the CCA tail of the P-site tRNA (PubMed:19696344).
  Evidence for the pathway: by sequence model

Pathway: polypeptide chain elongation (protein biosynthesis) in Thermus thermophilus (strain ATCC 27634 / DSM 579 / HB8).
